# TRIM55
Organism: Homo sapiens
Identifier: Q9BYV6
Protein name: Tripartite motif-containing protein 55

Regulation collected from pathway and interaction resources:
- BIRC6+RPS27A complex activates TRIM55 [SIGNOR; PMID 34199813]
- BIRC6+UBA52 complex activates TRIM55 [SIGNOR; PMID 34199813]
- BIRC6+UBB complex activates TRIM55 [SIGNOR; PMID 34199813]
- BIRC6+UBC complex activates TRIM55 [SIGNOR; PMID 34199813]
- RPS27A+UBE2A complex activates TRIM55 [SIGNOR; PMID 34199813]
- RPS27A+UBE2B complex activates TRIM55 [SIGNOR; PMID 34199813]
- RPS27A+UBE2C complex activates TRIM55 [SIGNOR; PMID 34199813]
- RPS27A+UBE2D1 complex activates TRIM55 [SIGNOR; PMID 34199813]
- RPS27A+UBE2D2 complex activates TRIM55 [SIGNOR; PMID 34199813]
- RPS27A+UBE2D3 complex activates TRIM55 [SIGNOR; PMID 34199813]
- RPS27A+UBE2D4 complex activates TRIM55 [SIGNOR; PMID 34199813]
- RPS27A+UBE2E1 complex activates TRIM55 [SIGNOR; PMID 34199813]
- RPS27A+UBE2E2 complex activates TRIM55 [SIGNOR; PMID 34199813]
- RPS27A+UBE2E3 complex activates TRIM55 [SIGNOR; PMID 34199813]
- RPS27A+UBE2G1 complex activates TRIM55 [SIGNOR; PMID 34199813]
- RPS27A+UBE2G2 complex activates TRIM55 [SIGNOR; PMID 34199813]
- RPS27A+UBE2H complex activates TRIM55 [SIGNOR; PMID 34199813]
- RPS27A+UBE2I complex activates TRIM55 [SIGNOR; PMID 34199813]
- RPS27A+UBE2J1 complex activates TRIM55 [SIGNOR; PMID 34199813]
- RPS27A+UBE2J2 complex activates TRIM55 [SIGNOR; PMID 34199813]
- RPS27A+UBE2K complex activates TRIM55 [SIGNOR; PMID 34199813]
- RPS27A+UBE2L3 complex activates TRIM55 [SIGNOR; PMID 34199813]
- RPS27A+UBE2L5 complex activates TRIM55 [SIGNOR; PMID 34199813]
- RPS27A+UBE2L6 complex activates TRIM55 [SIGNOR; PMID 34199813]
- RPS27A+UBE2M complex activates TRIM55 [SIGNOR; PMID 34199813]
- RPS27A+UBE2N complex activates TRIM55 [SIGNOR; PMID 34199813]
- RPS27A+UBE2NL complex activates TRIM55 [SIGNOR; PMID 34199813]
- RPS27A+UBE2Q1 complex activates TRIM55 [SIGNOR; PMID 34199813]
- RPS27A+UBE2Q2 complex activates TRIM55 [SIGNOR; PMID 34199813]
- RPS27A+UBE2R2 complex activates TRIM55 [SIGNOR; PMID 34199813]
- RPS27A+UBE2S complex activates TRIM55 [SIGNOR; PMID 34199813]
- RPS27A+UBE2T complex activates TRIM55 [SIGNOR; PMID 34199813]
- RPS27A+UBE2U complex activates TRIM55 [SIGNOR; PMID 34199813]
- RPS27A+UBE2V1 complex activates TRIM55 [SIGNOR; PMID 34199813]
- RPS27A+UBE2V2 complex activates TRIM55 [SIGNOR; PMID 34199813]
- RPS27A+UBE2W complex activates TRIM55 [SIGNOR; PMID 34199813]
- RPS27A+UBE2Z complex activates TRIM55 [SIGNOR; PMID 34199813]
- UBA52+UBE2A complex activates TRIM55 [SIGNOR; PMID 34199813]
- UBA52+UBE2B complex activates TRIM55 [SIGNOR; PMID 34199813]
- UBA52+UBE2C complex activates TRIM55 [SIGNOR; PMID 34199813]
- UBA52+UBE2D1 complex activates TRIM55 [SIGNOR; PMID 34199813]
- UBA52+UBE2D2 complex activates TRIM55 [SIGNOR; PMID 34199813]
- UBA52+UBE2D3 complex activates TRIM55 [SIGNOR; PMID 34199813]
- UBA52+UBE2D4 complex activates TRIM55 [SIGNOR; PMID 34199813]
- UBA52+UBE2E1 complex activates TRIM55 [SIGNOR; PMID 34199813]
- UBA52+UBE2E2 complex activates TRIM55 [SIGNOR; PMID 34199813]
- UBA52+UBE2E3 complex activates TRIM55 [SIGNOR; PMID 34199813]
- UBA52+UBE2G1 complex activates TRIM55 [SIGNOR; PMID 34199813]
- UBA52+UBE2G2 complex activates TRIM55 [SIGNOR; PMID 34199813]
- UBA52+UBE2H complex activates TRIM55 [SIGNOR; PMID 34199813]
- UBA52+UBE2I complex activates TRIM55 [SIGNOR; PMID 34199813]
- UBA52+UBE2J1 complex activates TRIM55 [SIGNOR; PMID 34199813]
- UBA52+UBE2J2 complex activates TRIM55 [SIGNOR; PMID 34199813]
- UBA52+UBE2K complex activates TRIM55 [SIGNOR; PMID 34199813]
- UBA52+UBE2L3 complex activates TRIM55 [SIGNOR; PMID 34199813]
- UBA52+UBE2L5 complex activates TRIM55 [SIGNOR; PMID 34199813]
- UBA52+UBE2L6 complex activates TRIM55 [SIGNOR; PMID 34199813]
- UBA52+UBE2M complex activates TRIM55 [SIGNOR; PMID 34199813]
- UBA52+UBE2N complex activates TRIM55 [SIGNOR; PMID 34199813]
- UBA52+UBE2NL complex activates TRIM55 [SIGNOR; PMID 34199813]
- UBA52+UBE2Q1 complex activates TRIM55 [SIGNOR; PMID 34199813]
- UBA52+UBE2Q2 complex activates TRIM55 [SIGNOR; PMID 34199813]
- UBA52+UBE2R2 complex activates TRIM55 [SIGNOR; PMID 34199813]
- UBA52+UBE2S complex activates TRIM55 [SIGNOR; PMID 34199813]
- UBA52+UBE2T complex activates TRIM55 [SIGNOR; PMID 34199813]
- UBA52+UBE2U complex activates TRIM55 [SIGNOR; PMID 34199813]
- UBA52+UBE2V1 complex activates TRIM55 [SIGNOR; PMID 34199813]
- UBA52+UBE2V2 complex activates TRIM55 [SIGNOR; PMID 34199813]
- UBA52+UBE2W complex activates TRIM55 [SIGNOR; PMID 34199813]
- UBA52+UBE2Z complex activates TRIM55 [SIGNOR; PMID 34199813]
- UBB+UBE2A complex activates TRIM55 [SIGNOR; PMID 34199813]
- UBB+UBE2B complex activates TRIM55 [SIGNOR; PMID 34199813]
- UBB+UBE2C complex activates TRIM55 [SIGNOR; PMID 34199813]
- UBB+UBE2D1 complex activates TRIM55 [SIGNOR; PMID 34199813]
- UBB+UBE2D2 complex activates TRIM55 [SIGNOR; PMID 34199813]
- UBB+UBE2D3 complex activates TRIM55 [SIGNOR; PMID 34199813]
- UBB+UBE2D4 complex activates TRIM55 [SIGNOR; PMID 34199813]
- UBB+UBE2E1 complex activates TRIM55 [SIGNOR; PMID 34199813]
- UBB+UBE2E2 complex activates TRIM55 [SIGNOR; PMID 34199813]
- UBB+UBE2E3 complex activates TRIM55 [SIGNOR; PMID 34199813]
- UBB+UBE2G1 complex activates TRIM55 [SIGNOR; PMID 34199813]
- UBB+UBE2G2 complex activates TRIM55 [SIGNOR; PMID 34199813]
- UBB+UBE2H complex activates TRIM55 [SIGNOR; PMID 34199813]
- UBB+UBE2I complex activates TRIM55 [SIGNOR; PMID 34199813]
- UBB+UBE2J1 complex activates TRIM55 [SIGNOR; PMID 34199813]
- UBB+UBE2J2 complex activates TRIM55 [SIGNOR; PMID 34199813]
- UBB+UBE2K complex activates TRIM55 [SIGNOR; PMID 34199813]
- UBB+UBE2L3 complex activates TRIM55 [SIGNOR; PMID 34199813]
- UBB+UBE2L5 complex activates TRIM55 [SIGNOR; PMID 34199813]
- UBB+UBE2L6 complex activates TRIM55 [SIGNOR; PMID 34199813]
- UBB+UBE2M complex activates TRIM55 [SIGNOR; PMID 34199813]
- UBB+UBE2N complex activates TRIM55 [SIGNOR; PMID 34199813]
- UBB+UBE2NL complex activates TRIM55 [SIGNOR; PMID 34199813]
- UBB+UBE2Q1 complex activates TRIM55 [SIGNOR; PMID 34199813]
- UBB+UBE2Q2 complex activates TRIM55 [SIGNOR; PMID 34199813]
- UBB+UBE2R2 complex activates TRIM55 [SIGNOR; PMID 34199813]
- UBB+UBE2S complex activates TRIM55 [SIGNOR; PMID 34199813]
- UBB+UBE2T complex activates TRIM55 [SIGNOR; PMID 34199813]
- UBB+UBE2U complex activates TRIM55 [SIGNOR; PMID 34199813]
- UBB+UBE2V1 complex activates TRIM55 [SIGNOR; PMID 34199813]
- UBB+UBE2V2 complex activates TRIM55 [SIGNOR; PMID 34199813]
- UBB+UBE2W complex activates TRIM55 [SIGNOR; PMID 34199813]
- UBB+UBE2Z complex activates TRIM55 [SIGNOR; PMID 34199813]
- UBC+UBE2A complex activates TRIM55 [SIGNOR; PMID 34199813]
- UBC+UBE2B complex activates TRIM55 [SIGNOR; PMID 34199813]
- UBC+UBE2C complex activates TRIM55 [SIGNOR; PMID 34199813]
- UBC+UBE2D1 complex activates TRIM55 [SIGNOR; PMID 34199813]
- UBC+UBE2D2 complex activates TRIM55 [SIGNOR; PMID 34199813]
- UBC+UBE2D3 complex activates TRIM55 [SIGNOR; PMID 34199813]
- UBC+UBE2D4 complex activates TRIM55 [SIGNOR; PMID 34199813]
- UBC+UBE2E1 complex activates TRIM55 [SIGNOR; PMID 34199813]
- UBC+UBE2E2 complex activates TRIM55 [SIGNOR; PMID 34199813]
- UBC+UBE2E3 complex activates TRIM55 [SIGNOR; PMID 34199813]
- UBC+UBE2G1 complex activates TRIM55 [SIGNOR; PMID 34199813]
- UBC+UBE2G2 complex activates TRIM55 [SIGNOR; PMID 34199813]
- UBC+UBE2H complex activates TRIM55 [SIGNOR; PMID 34199813]
- UBC+UBE2I complex activates TRIM55 [SIGNOR; PMID 34199813]
- UBC+UBE2J1 complex activates TRIM55 [SIGNOR; PMID 34199813]
- UBC+UBE2J2 complex activates TRIM55 [SIGNOR; PMID 34199813]
- UBC+UBE2K complex activates TRIM55 [SIGNOR; PMID 34199813]
- UBC+UBE2L3 complex activates TRIM55 [SIGNOR; PMID 34199813]
- UBC+UBE2L5 complex activates TRIM55 [SIGNOR; PMID 34199813]
- UBC+UBE2L6 complex activates TRIM55 [SIGNOR; PMID 34199813]
- UBC+UBE2M complex activates TRIM55 [SIGNOR; PMID 34199813]
- UBC+UBE2N complex activates TRIM55 [SIGNOR; PMID 34199813]
- UBC+UBE2NL complex activates TRIM55 [SIGNOR; PMID 34199813]
- UBC+UBE2Q1 complex activates TRIM55 [SIGNOR; PMID 34199813]
- UBC+UBE2Q2 complex activates TRIM55 [SIGNOR; PMID 34199813]
- UBC+UBE2R2 complex activates TRIM55 [SIGNOR; PMID 34199813]
- UBC+UBE2S complex activates TRIM55 [SIGNOR; PMID 34199813]
- UBC+UBE2T complex activates TRIM55 [SIGNOR; PMID 34199813]
- UBC+UBE2U complex activates TRIM55 [SIGNOR; PMID 34199813]
- UBC+UBE2V1 complex activates TRIM55 [SIGNOR; PMID 34199813]
- UBC+UBE2V2 complex activates TRIM55 [SIGNOR; PMID 34199813]
- UBC+UBE2W complex activates TRIM55 [SIGNOR; PMID 34199813]
- UBC+UBE2Z complex activates TRIM55 [SIGNOR; PMID 34199813]
- AR (Androgen receptor) regulates transcription of TRIM55 [HTRIdb; PMID 20610535]
- TP73 (Tumor protein p73) regulates transcription of TRIM55 [HTRIdb; PMID 21245298]
- Binding partners, no direction known: CCAR1 [DOMINO, SPIKE; PMID 18157088]; EEF1G [DOMINO, Lit-BM-17, SPIKE; PMID 18157088]; GFM1 [DOMINO, Lit-BM-17, SPIKE; PMID 18157088]; TRIM55 [HINT, Lit-BM-17; PMID 36737649, 22493164]; TRIM63 [HINT, HPRD, Lit-BM-17; PMID 11243782, 18157088, 23414517]; UBE2D3 [HINT, Lit-BM-17; PMID 31628103, 36737649, 19549727, 22626734]

Intercellular roles and location: intracellular, transmembrane